Organism: Mus musculus
Source: UbiBrowser, known E3 ligase substrates

Substrates (1):
- Trim37 (tripartite motif-containing 37): PMID 22199232

E3 family: RING
E3 ubiquitin ligase: Trim37 (tripartite motif-containing 37)
